Reaction: S-adenosyl-L-homocysteine + H(+) + (2R,3S)-2,7-dihydroxy-4'-methoxyisoflavanone = S-adenosyl-L-methionine + (2R,3S)-2,4',7-trihydroxyisoflavanone
Mass and charge balanced.
Compounds:
- S-adenosyl-L-homocysteine (MNXM1102167; chebi:57856), C14H20N6O5S, charge 0, SMILES NC1=NC=NC2=C1N=CN2[C@@H]1O[C@H](CSCC[C@H]([NH3+])C(=O)[O-])[C@@H](O)[C@H]1O
- H(+) (MNXM1; mnx:PROTON), H, charge 1, SMILES [H+]
- (2R,3S)-2,7-dihydroxy-4'-methoxyisoflavanone (MNXM2918; chebi:85906), C16H14O5, charge 0, SMILES COC1=CC=C([C@@H]2C(=O)C3=CC=C(O)C=C3O[C@H]2O)C=C1
- S-adenosyl-L-methionine (MNXM1363767; chebi:59789), C15H23N6O5S, charge 1, SMILES C[S+](CC[C@H]([NH3+])C(=O)[O-])C[C@H]1O[C@@H](N2C=NC3=C2N=CN=C3N)[C@H](O)[C@@H]1O
- (2R,3S)-2,4',7-trihydroxyisoflavanone (MNXM722745; chebi:63325), C15H12O5, charge 0, SMILES O=C1C2=C(C=C(O)C=C2)O[C@@H](O)[C@@H]1C1=CC=C(O)C=C1

The same reaction in each source database:
- KEGG: S-Adenosyl-L-methionine + 2,7,4'-Trihydroxyisoflavanone <=> S-Adenosyl-L-homocysteine + 2,7-Dihydroxy-4'-methoxyisoflavanone
- MetaCyc: S-adenosyl-L-methionine + (2R,3S)-2,4',7-trihydroxyisoflavanone => H+ + (2R,3S)-2,7-dihydroxy-4'-methoxyisoflavanone + S-adenosyl-L-homocysteine
- Rhea: (2R,3S)-2,4',7-trihydroxyisoflavanone + S-adenosyl-L-methionine = (2R,3S)-2,7-dihydroxy-4'-methoxyisoflavanone + S-adenosyl-L-homocysteine + H(+)
- ModelSEED: S-Adenosyl-L-methionine + 2,7,4'-Trihydroxyisoflavanone = S-Adenosyl-homocysteine + H+ + 2,7-Dihydroxy-4'-methoxyisoflavanone

Names: S-adenosyl-L-methionine:isoflavone 4'-O-methyltransferase; 2,7,4'-trihydroxyisoflavanone 4'-O-methyltransferase; HI4'OMT; HMM1; MtIOMT5; R07722; S-adenosyl-L-methionine:2,7,4'-trihydroxyisoflavanone 4'-O-methyltransferase; SAM:2,7,4'-trihydroxyisoflavanone 4'-O-methyltransferase
EC numbers: 2.1.1.212 (2,7,4'-trihydroxyisoflavanone 4'-O-methyltransferase)
Source identifiers: KEGG R07722, MetaCyc RXN-3624, Rhea 31371, ModelSEED rxn14192
MetaNetX MNXR197560
